RHEA:47704: iso-precytochalasin + NADPH + O2 + H(+) = cytochalasin Z16 + NADP(+) + H2O

Left side:
- iso-precytochalasin: CHEBI:87838; formula C28H33NO4, charge 0; SMILES CC1=C[C@@H]2/C=C/C[C@H](C)C(=O)/C(C)=C/CC(=O)O[C@]23C(=O)N[C@@H](Cc2ccccc2)[C@@H]3[C@@H]1C
- NADPH [NADPH(4−)]: CHEBI:57783; formula C21H26N7O17P3, charge -4; SMILES NC(=O)C1=CN([C@@H]2O[C@H](COP(=O)([O-])OP(=O)([O-])OC[C@H]3O[C@@H](n4cnc5c(N)ncnc54)[C@H](OP(=O)([O-])[O-])[C@@H]3O)[C@@H](O)[C@H]2O)C=CC1
- O2 [dioxygen]: CHEBI:15379; formula O2, charge 0; SMILES O=O
- H(+) [hydron]: CHEBI:15378; formula H, charge 1; SMILES [H+]
Right side:
- cytochalasin Z16: CHEBI:87839; formula C28H33NO5, charge 0; SMILES CC1=C[C@@H]2/C=C/C[C@H](C)C(=O)[C@@H](C)/C=C/OC(=O)O[C@]23C(=O)N[C@@H](Cc2ccccc2)[C@@H]3[C@@H]1C
- NADP(+) [NADP(3−)]: CHEBI:58349; formula C21H25N7O17P3, charge -3; SMILES NC(=O)c1ccc[n+]([C@@H]2O[C@H](COP(=O)([O-])OP(=O)([O-])OC[C@H]3O[C@@H](n4cnc5c(N)ncnc54)[C@H](OP(=O)([O-])[O-])[C@@H]3O)[C@@H](O)[C@H]2O)c1
- H2O [water]: CHEBI:15377; formula H2O, charge 0; SMILES O
Reaction SMILES (left to right): [H][C@]12[C@H](CC3=CC=CC=C3)NC(=O)[C@]13OC(=O)C/C=C(\C)C(=O)[C@@H](C)C/C=C/[C@H]3/C=C(/C)[C@H]2C.NC(=O)C1=CN([C@@H]2O[C@H](COP(=O)([O-])OP(=O)([O-])OC[C@H]3O[C@@H](N4C=NC5=C4N=CN=C5N)[C@H](OP(=O)([O-])[O-])[C@@H]3O)[C@@H](O)[C@H]2O)C=CC1.O=O.[H+]>>[H][C@]12[C@H](CC3=CC=CC=C3)NC(=O)[C@]13OC(=O)O/C=C/[C@H](C)C(=O)[C@@H](C)C/C=C/[C@H]3/C=C(/C)[C@H]2C.NC(=O)C1=CC=C[N+]([C@@H]2O[C@H](COP(=O)([O-])OP(=O)([O-])OC[C@H]3O[C@@H](N4C=NC5=C4N=CN=C5N)[C@H](OP(=O)([O-])[O-])[C@@H]3O)[C@@H](O)[C@H]2O)=C1.[H]O[H]
Status: approved, chemically balanced.

Enzymes curated in Swiss-Prot (1 proteins, 1 organisms):
- Aspergillus clavatus (strain ATCC 1007 / CBS 513.65 / DSM 816 / NCTC 3887 / NRRL 1 / QM 1276 / 107): ccsB, Ketocytochalasin monooxygenase (A1CLY7; experimental; PMID:24838010)

Literature: PMID:24838010
